D-galactaro-1,4-lactone lyase (ring-opening)
KEGG reaction R10847

Equation:
D-Galactaro-1,4-lactone <=> 5-Dehydro-4-deoxy-D-glucarate

Compounds:
* 5-Dehydro-4-deoxy-D-glucarate (C00679, C6H8O7)
* D-Galactaro-1,4-lactone (C20896, C6H8O7)

Substrate-product pairs:
* 5-Dehydro-4-deoxy-D-glucarate / D-Galactaro-1,4-lactone (RC03287)

Pathways:
* Ascorbate and aldarate metabolism (map00053)
* Metabolic pathways (map01100)

Enzymes:
* D-galactarolactone cycloisomerase (EC 5.5.1.27)

Orthologs:
* D-galactarolactone cycloisomerase (gci, K18983)

Comment:
* D-galactarolactone cycloisomerase

Cross-references:
* RHEA: 45603
